Cd5
Organism: Mus musculus
Protein name: T-cell surface glycoprotein CD5

Receptors in cell-cell communication lists:
- Cd5 (T-cell surface glycoprotein CD5): listed by ConnectomeDB2025; inferred from the human pair; PMID 20952682